Hca operon transcriptional activator HcaR (hcaR, b2537, UniProt Q47141)

Organism: Escherichia coli K-12 MG1655
General function: transcription, DNA-templated
Specific function: Transcriptional activator of the hca operon for 3-phenylpropionic acid catabolism.

Gene Ontology
Function: DNA binding; negative regulation of transcription, DNA-templated; positive regulation of transcription, DNA-templated; sequence-specific DNA binding transcription factor activity; transcription, DNA-templated